# CHMP3
Type: protein
Organism: Homo sapiens
Identifier: Q9Y3E7
Protein name: Charged multivesicular body protein 3

Curated causal relations that act on it:
1. VPS4A (Vacuolar protein sorting-associated protein 4A) up-regulates the activity of CHMP3 by cleavage.
  Evidence (PMID 30989108; in vitro): Here, we show, using high-speed atomic force microscopy and electron microscopy, that the AAA-type adenosine triphosphatase VPS4 constricts and cleaves ESCRT-III CHMP2A-CHMP3 helical filaments in vitro. Our results demonstrate that VPS4 actively constricts ESCRT-III filaments and cleaves them before their complete disassembly. We propose that the formation of ESCRT-III dome-like end caps by VPS4 within a membrane neck structure constricts the membrane to set the stage for membrane fission.